EC 2.3.1.85: fatty-acid synthase (BRENDA) (part 2 of 5)
Reaction: acetyl-CoA + n malonyl-CoA + 2n NADPH + 2n H+ = a long-chain fatty acid + (n+1) CoA + n CO2 + 2n NADP+

Cofactors:
- NADP+ does not act as cofactor; Caenorhabditis elegans [Gurvitz 2009b]
- no requirement for FMN; Gallus gallus, Mus musculus, Homo sapiens, Rattus norvegicus, Bos taurus, Oryctolagus cuniculus, Canis lupus familiaris, Anser sp., Columba sp. [Wakil 1983, Muesing 1975]
- 4'-phosphopantetheine; Columba sp., Gallus gallus, Rattus norvegicus [Puri 1982, Muesing 1975, Podack 1974, Tsukamoto 1983]
- 4'-phosphopantetheine (location of active site); Oryctolagus cuniculus, Columba sp. [McCarthy 1983, Katiyar 1982, Katiyar 1983]
- 4'-phosphopantetheine (no covalently bound subunit component); Rattus norvegicus [Stoops 1979]
- 4'-phosphopantetheine (present in substoichiometric amounts); Oryctolagus cuniculus [McCarthy 1983]
- 4'-phosphopantetheine (requirement, 1 mol associated with 1 mol subunit); Rattus norvegicus, Gallus gallus, Mus musculus, Homo sapiens, Bos taurus, Oryctolagus cuniculus, Canis lupus familiaris, Anser sp., Columba sp. [Stoops 1979, Wakil 1983]
- NADH (requirement, 10% as effective as NADPH); Columba sp. [Muesing 1975]
- NADPH; Gallus gallus, Rattus norvegicus, Columba sp., Homo sapiens, Mycobacterium tuberculosis, Anas platyrhynchos, Bos taurus [Muesing 1975, Jayakumar 1995, Shi 1998, Wu 2001, Carlisle-Moore 2005, Ngo 2007, Wang 2006, Lu 2010, Duckett 2009, Lau 2010]
- NADPH (requirement, high specificity); Gallus gallus, Mus musculus, Homo sapiens, Rattus norvegicus, Bos taurus, Oryctolagus cuniculus, Canis lupus familiaris, Anser sp., Columba sp. [Wakil 1983, Wong 1983]

Inhibitors (-):
- FAS is potently inhibited by extracts of Taxillus chinensis Danser. Potent, reversible and a fast irreversible inhibition. IC50: 480 ng/ml; Anas platyrhynchos [Wang 2006]
- a common model is proposed that is possibly shared by all FAS polyphenol inhibitors. The model includes two almost planar aromatic rings with their respective hydroxyl groups, and a proper ester linkage between the two rings that possibly causes the inhibition of FAS by irreversibly inhibiting the beta-ketoacyl reductase domain; Anas platyrhynchos [Li 2005]
- black tea extract shows more potent inhibitory activity on fatty acid synthase than green tea extract. Inhibitory ability of the black tea extract depends on the extracting solvent and the conditions used. Only 1023% of the inhibitory activity from the black tea is extracted by the general method of boiling with water. The results suggest that the main fatty acid synthase inhibitors in black tea might be theaflavins; Rattus norvegicus [Du 2005]
- inhibition by extract from rhizome of Alpinia officinarum, i.e. galangal. Inhibition consists of both reversible inhibition with an IC50-value of 0.0017 mg dried extract per ml, and biphasic slow-binding inactivation; Gallus gallus [Li 2003]
- the enzyme is potently inhibited by green tea extract; Anas platyrhynchos [Zhang 2005]
- (+)-catechin (50% inhibition of overall enzyme reaction at 1.6 mM, 50% inhibition of ketoacyl reduction reaction at 7.4 mM); Gallus gallus [Wang 2003b]
- (+-)-taxifolin (50% inhibition at 0.041163 mM); Anas platyrhynchos [Li 2004]
- (-)-catechin gallate (50% inhibition at 0.0015 mg/ml, B ring, C ring and gallate ring of inhibitor react with acyl transferase domain); Gallus gallus [Zhang 2005]
- (-)-epicatechin (50% inhibition of overall enzyme reaction at 3.8 mM, 50% inhibition of ketoacyl reduction reaction at 9.38 mM); Gallus gallus [Wang 2003b]
- (-)-epicatechin gallate (50% inhibition of overall enzyme reaction at 0.042 mM, 50% inhibition of ketoacyl reduction reaction at 0.068 mM, two-step inhibition mechanism with reversible initial inhibition and irreversible subsequent inactivation); Gallus gallus [Wang 2003b]
- (-)-epigallocatechin gallate (0.5 mM, 20% residual activity, 50% inhibition of overall enzyme reaction at 0.052 mM, 50% inhibition of ketoacyl reduction reaction at 0.1 mM); Gallus gallus [Wang 2003b]
- (10E,12Z)-octadec-10,12-dienoic acid (more potent inhibitor than (9Z,11E)-octadec-9,11-dienoic acid); Homo sapiens [Lau 2010]
- (9Z,11E)-octadec-9,11-dienoic acid; Homo sapiens [Lau 2010]
- 1,1'-[methanediylbis(2,4,6-trihydroxy-5-methylbenzene-3,1-diyl)]dibutan-1-one (IC50: 0.0254 mM); Gallus gallus [Na 2006]
- 1,2,3,4,6-penta-O-galloyl-beta-D-glucose (compound is transported across cancer cell membrane to further down-regulate FAS and activate caspase-3 in MDA-MB-231 cells. Compared with other FAS inhibitors, including catechin gallate and morin, 1,2,3,4,6-penta-O-galloyl-beta-D-glucose involves a higher reversible fast-binding inhibition with an irreversible slow-binding inhibition, i.e. saturation kinetics with a dissociation constant of 0.59 microM and a limiting rate constant of 0.16 per min. The major reacting site of PGG is on the beta-ketoacyl reduction domain of FAS. Compound exhibits different types of inhibitions against the three substrates in the FAS overall reaction); Homo sapiens [Zhao 2014]
- 1,3-Dibromo-2-propanone; Anser sp., Bos taurus, Canis lupus familiaris, Columba sp., Gallus gallus, Homo sapiens, Mus musculus, Oryctolagus cuniculus, Rattus norvegicus [Wakil 1983]
- 1,3-Dibromo-2-propanone (acetyl-CoA, not malonyl-CoA, protects against inactivation, both protect against cross-linking of the subunits); Oryctolagus cuniculus [McCarthy 1983]
- 1,3-Dibromo-2-propanone (acetyl-CoA, not malonyl-CoA, protects against inactivation, both protect against cross-linking of the subunits; covalently cross-links subunits, inactivates beta-ketoacyl synthetase- and overall-fatty acid synthase reaction); Gallus gallus [Stoops 1981]
- 1-(2,6-dihydroxy-4-methoxy-3-methylphenyl)butan-1-one (IC50: 0.0491 mM); Gallus gallus [Na 2006]
- 2,2'-methanediylbis(3,5-dihydroxy-4,4-dimethyl-6-propanoylcyclohexa-2,5-dien-1-one) (IC50: 0.0602 mM); Gallus gallus [Na 2006]
- 2,3-Butanedione; Anser sp. [Wakil 1983]
- 2,3-trans-octenoyl-CoA (competitively inhibits malonyl-transferase reaction); Rattus norvegicus [Podack 1974]
- 2-(3-butanoyl-2,4,6-trihydroxy-5-methylbenzyl)-3,5-dihydroxy-4,4-dimethyl-6-propanoylcyclohexa-2,5-dien-1-one (IC50: 0.0231 mM); Gallus gallus [Na 2006]
- 2-[(Z)-[2-[4-(3-nitrophenyl)-1,3-thiazol-2-yl]hydrazinylidene]methyl]pyridine (good inhibition activity against two enzyme overexpressing cancer cell lines. IC50 value for MDA-MB-468 cell 0.0083 mM, for SW-480 cell 0.0015 mM); Homo sapiens [Zeng 2011]
- 2-acetyl-6-(3-butanoyl-2,4,6-trihydroxy-5-methylbenzyl)-3,5-dihydroxy-4,4-dimethylcyclohexa-2,5-dien-1-one (IC50: 0.0287 mM); Gallus gallus [Na 2006]
- 2-acetyl-6-(3-butanoyl-2,4,6-trihydroxybenzyl)-3,5-dihydroxy-4,4-dimethylcyclohexa-2,5-dien-1-one (IC50: 0.0297 mM); Gallus gallus [Na 2006]
- 2-acetyl-6-[(2,4-dihydroxy-3,3-dimethyl-6-oxo-5-propanoylcyclohexa-1,4-dien-1-yl)methyl]-3,5-dihydroxy-4,4-dimethylcyclohexa-2,5-dien-1-one (IC50: 0.0717 mM); Gallus gallus [Na 2006]
- 2-acetyl-6-{3-butanoyl-5-[(2,4-dihydroxy-3,3-dimethyl-6-oxo-5-propanoylcyclohexa-1,4-dien-1-yl)methyl]-2,4,6-trihydroxybenzyl}-3,5-dihydroxy-4,4-dimethylcyclohexa-2,5-dien-1-one (IC50: 0.031 mM); Gallus gallus [Na 2006]
- 2-butanoyl-6-(3-butanoyl-2,6-dihydroxy-4-methoxy-5-methylbenzyl)-3,5-dihydroxy-4,4-dimethylcyclohexa-2,5-dien-1-one (IC50: 0.0326 mM); Gallus gallus [Na 2006]
- 2-butanoyl-6-[(2,4-dihydroxy-3,3-dimethyl-6-oxo-5-propanoylcyclohexa-1,4-dien-1-yl)methyl]-3,5-dihydroxy-4,4-dimethylcyclohexa-2,5-dien-1-one (IC50: 0.0561 mM); Gallus gallus [Na 2006]
- 3,4-dihydroxybenzoic acid (50% inhibition of overall enzyme reaction at 9.0 mM, 50% inhibition of ketoacyl reduction reaction at 30 mM); Gallus gallus [Wang 2003b]
- 3-hydroxynaphthalen-1-yl 3,4,5-trihydroxybenzoate (analog of (-)-epigallocatechin 3-gallate. Compound displays moderate to high cytotoxicity and significantly blocks FASN activity, diminishes FASN protein expression levels and induces apoptosis); Homo sapiens [Crous-Maso 2018]
- 3-oxooctanoyl-CoA (competitively inhibits malonyl-transferase reaction); Rattus norvegicus [Podack 1974]
- 4',6,7-trihydroxylisoflavone (IC50: 0.0295 mM); Anas platyrhynchos [Li 2005]
- 4-hydroxynaphthalen-2-yl 3,4,5-trihydroxybenzoate (analog of (-)-epigallocatechin 3-gallate. Compound displays moderate to high cytotoxicity and significantly blocks FASN activity, diminishes FASN protein expression levels and induces apoptosis); Homo sapiens [Crous-Maso 2018]
- 5-chloropyrazinamide (IC50: 0.151 mM); Mycobacterium tuberculosis [Ngo 2007]
- [1,1'-biphenyl]-4,4'-diyl bis(3,4,5-trihydroxybenzoate) (analog of (-)-epigallocatechin 3-gallate. Compound displays moderate to high cytotoxicity and significantly blocks FASN activity); Homo sapiens [Crous-Maso 2018]
- adriamycin (cytotoxic activity against cancer cells, IC50 value for MCF-7 cell 0.0035 mM, for A-549 cell 0.0018 mM, for HL-60 cell 0.0008 mM); Homo sapiens [Oh 2013]
- apigenin (IC50: 0.0176 mM); Anas platyrhynchos [Li 2005]
- aryl-acyl-beta-alanyl NADP+ (inhibits beta-ketoacyl-reductase); Gallus gallus [Wong 1983]
- avicularin (IC50: 0.00615 mM); Anas platyrhynchos [Wang 2006]
- baicalein (50% inhibition at 0.11169 mM); Anas platyrhynchos [Li 2004]
- Benzamide (100 mM, 15% inhibition); Mycobacterium tuberculosis [Ngo 2007]
- C75 (0.05 mM, 90% reduction of enzyme activity, dramatic reduction of visible lipid droplet accumulation, reduction of enzyme mRNA); Mus musculus [Schmid 2005]
- C75 (FASN inhibitor); Homo sapiens [Grunt 2009]
- C75 (i.e. 3-carboxy-4-octyl-2-methylenebutyrolactone, 50% inhibition of enzyme at 0.2 mM); Rattus norvegicus [Rohrbach 2005]
- C75 (inactivation of beta-ketoacyl synthase, enoyl reductase and thioesterase partial activites, mechanism); Rattus norvegicus [Rendina 2005]
- catechin gallate (very potent inhibitor, acts mainly on an acyl transferase domain. IC50 of 0.0015 mg/ml); Anas platyrhynchos [Zhang 2005]
- catechol (50% inhibition of overall enzyme reaction at 7.4 mM, 50% inhibition of ketoacyl reduction reaction at 21 mM); Gallus gallus [Wang 2003b]
- cerulenin; Homo sapiens, Gallus gallus [Lupu 2006, Oh 2013]
- cerulenin (0.01 mM, 75% reduction of enzyme activity, dramatic reduction of visible lipid droplet accumulation, reduction of enzyme mRNA); Mus musculus [Schmid 2005]
- cerulenin (IC50: 0.013 mM); Gallus gallus [Na 2006]
- cerulenin (acetyl-CoA protects); Gallus gallus [Tsukamoto 1983]
- cerulenin (no inhibitory at 3 mM, 62% inhibition at 6.0 mM); Mycobacterium tuberculosis [Ngo 2007]
- cerulenin (significant reduction of proliferation of cell lines); Homo sapiens [Agostini 2004]
- cerulenin (specific inhibitor); Candida parapsilosis [Nguyen 2009]
- chloroacetyl-CoA; Oryctolagus cuniculus [McCarthy 1983]
- CoA (competitive inhibition); Rattus norvegicus [Podack 1974]
- crotonyl-CoA (dehydrase activity); Columba sp. [Katiyar 1983]
- daidzein (IC50: 0.0732 mM); Anas platyrhynchos [Li 2005]
- diisopropylfluorophosphate; Anser sp., Bos taurus, Canis lupus familiaris, Columba sp., Gallus gallus, Homo sapiens, Mus musculus, Oryctolagus cuniculus, Rattus norvegicus [Wakil 1983]
- dutasteride (at clinically relevant levels, inhibits FASN mRNA, protein expression and enzymatic activity in prostate cancer cells); Homo sapiens [Schmidt 2007]
- epigallocatechin-3-gallate; Homo sapiens [Lupu 2006]
- fisetin (50% inhibition at 0.01877 mM); Anas platyrhynchos [Li 2004]
- galangin (50% inhibition above 0.1 mM); Anas platyrhynchos [Li 2004]
- galangin (poor inhibition); Gallus gallus [Li 2003]
- gallic acid (50% inhibition of overall enzyme reaction at 21 mM, 50% inhibition of ketoacyl reduction reaction at 26 mM); Gallus gallus [Wang 2003b]
- genistein (0.0287 mM); Anas platyrhynchos [Li 2005]
- ginkgolic acid C15:1 (DELTA8 and DELTA10 isomers, at ratio 1:2); Gallus gallus [Oh 2013]
- ginkgolic acid C15:1 (DELTA8 and DELTA10 isomers, at ratio 1:2. Cytotoxic activity against cancer cells, IC50 value for MCF-7 cell 0.146 mM, for A-549 cell 0.066 mM, for HL-60 cell 0.005 mM); Homo sapiens [Oh 2013]
- ginkgolic acid C17:1 (double bond positions not specified); Gallus gallus [Oh 2013]
- ginkgolic acid C17:1 (double bond positions not specified. Cytotoxic activity against cancer cells, IC50 value for MCF-7 cell 0.093 mM, for A-549 cell 0.050 mM, for HL-60 cell 0.004 mM); Homo sapiens [Oh 2013]
- ginkgolic acid C17:2 (double bond positions not specified); Gallus gallus [Oh 2013]
- ginkgolic acid C17:2 (double bond positions not specified. Cytotoxic activity against cancer cells, IC50 value for MCF-7 cell 0.108 mM, for A-549 cell 0.056 mM, for HL-60 cell 0.004 mM); Homo sapiens [Oh 2013]
- grape skin extract (inhibits the overall reaction and beta-ketoacyl reductase reaction of FAS with IC50 values of 4.61 microg/ml and 20.3 microg/ml, respectively. Inhibits the overall reaction of FAS competitively with acetyl-CoA, noncompetitively with malonyl-CoA and in a mixed manner with NADPH); Gallus gallus [Liang 2013]
- hesperetin (50% inhibition at 0.06886 mM); Anas platyrhynchos [Li 2004]
- hyperoside (IC50: 0.0746 mM); Anas platyrhynchos [Wang 2006]
- iodoacetamide (beta-ketoacyl synthetase activity, acetyl-CoA but not malonyl-CoA protects); Anser sp., Bos taurus, Canis lupus familiaris, Columba sp., Gallus gallus, Homo sapiens, Mus musculus, Oryctolagus cuniculus, Rattus norvegicus [Wakil 1983]
- iodoacetamide (inhibition of elongation processs); Rattus norvegicus [Podack 1974]
- iodoacetamide (inhibits beta-ketoacyl synthetase activity, acetyl-CoA but not malonyl CoA protects); Gallus gallus [Stoops 1981]
- iodoacetamide (kinetics, 50% inactivation after 5 min at 1 mM and after 0.5 min at 20 mM); Columba sp. [Katiyar 1983]
- iso-liquiritigenin (IC50: 0.0088 mM); Anas platyrhynchos [Li 2005]
- isoquercitrin (IC50: 0.108 mM); Anas platyrhynchos [Wang 2006]
- kaempferol (50% inhibition at 0.00298 mg/ml); Gallus gallus [Li 2003]
- kaempferol (50% inhibition at 0.01038 mM); Anas platyrhynchos [Li 2004]
- long-chain acyl-CoA (malonyl-transferase reaction); Rattus norvegicus [Podack 1974]
- luteolin; Gallus gallus [Oh 2013]
- luteolin (50% inhibition at 0.00252 mM); Anas platyrhynchos [Li 2004]
- luteolin (IC50: 0.0625 mM); Gallus gallus [Na 2006]
- Malonyl pantetheine (malonyl-transferase reaction); Rattus norvegicus [Podack 1974]
- malonyl-CoA (competitive, malonyl-transferase reaction); Rattus norvegicus [Podack 1974]
- morin (50% inhibition at 0.00233 mM); Anas platyrhynchos [Li 2004]
- myricetin (50% inhibition at 0.02718 mM); Anas platyrhynchos [Li 2004]
- N-ethylmaleimide (inhibition of elongation process and malonyl transfer at 10 mM); Rattus norvegicus [Podack 1974]
- naphthalene-1,3-diyl bis(3,4,5-trihydroxybenzoate) (analog of (-)-epigallocatechin 3-gallate. Compound displays moderate to high cytotoxicity and significantly blocks FASN activity, diminishes FASN protein expression levels); Homo sapiens [Crous-Maso 2018]
- nordihydroguaiaretic acid (inhibits competitively with respect to acetyl-CoA, noncompetitively with respect to malonyl-CoA, and in a mixed manner with respect toNADPH.IC50 = 0.093 mM); Anas platyrhynchos [Li 2005]
- not inhibitory: NAD+ or NADP+ up to 5 mM; Escherichia coli [Yu 2011]
- octanoyl-CoA (competitively inhibits malonyl-transferase reaction); Rattus norvegicus [Podack 1974]
- Phenylglyoxal; Anser sp. [Wakil 1983]
- phloretin (0.0261 mM); Anas platyrhynchos [Li 2005]
- PMSF; Anser sp., Bos taurus, Canis lupus familiaris, Columba sp., Gallus gallus, Homo sapiens, Mus musculus, Oryctolagus cuniculus, Rattus norvegicus [Wakil 1983]
- procyanidin (procyanidins isolated from seeds of Hippophae rhamnoides inhibits the activity of FAS and reduces MDA-MB-231 cell viability with an IC50 value of 37.5 microg/ml. Procyanidins induce MDA-MB-231 cell apoptosis); Homo sapiens [Wang 2014]
- propyl gallate (50% inhibition of overall enzyme reaction at 0.5 mM, 50% inhibition of ketoacyl reduction reaction at 1.4 mM); Gallus gallus [Wang 2003b]
- propyl p-hydroxylbenzoate (50% inhibition of overall enzyme reaction at 1.1 mM, 50% inhibition of ketoacyl reduction reaction at 2.6 mM); Gallus gallus [Wang 2003b]
- Pyrazinamide (IC50: 8.9 mM); Mycobacterium tuberculosis [Ngo 2007]
- pyridoxal 5'-phosphate (enoyl reductase activity, NADPH protects); Anser sp., Bos taurus, Canis lupus familiaris, Columba sp., Gallus gallus, Homo sapiens, Mus musculus, Oryctolagus cuniculus, Rattus norvegicus [Wakil 1983]
- quercetin (50% inhibition at 0.0024 mg/ml, mixed type inhibition for substrate NADPH, competitive with substrate acetyl-CoA, noncompetitive with malonyl-CoA); Gallus gallus [Li 2003]
- quercetin (50% inhibition at 0.00429 mM); Anas platyrhynchos [Li 2004]
- quercitrin (IC50: 0.0456 mM); Anas platyrhynchos [Wang 2006]
- resveratrol (IC50: 0.0085 mM); Anas platyrhynchos [Li 2005]
- resveratrol (inhibits the overall reaction and beta-ketoacyl reductase reaction of FAS with IC50 values of 11.1 microg/ml and 21.9 microg/ml, respectively. In 3 T3-L1 preadipocytes, resveratrol reduces lipid accumulation remarkably); Gallus gallus [Liang 2013]
- S-(4-bromo-2,3-dioxobutyl)-CoA (irreversible, 50% inhibition after 10 s at 0.02 mM, 6.5 s at 0.06 mM and 4.5 s at 0.09 mM, specific for acetyl transacetylase and beta-ketoacyl synthase activity, 4 mol inhibitor per mol enzyme complex, acetyl-CoA, malonyl-CoA, cysteine and pantetheine protect); Columba sp. [Katiyar 1983]
- S-(4-bromo-2,3-dioxobutyl)-CoA (irreversible, acetyl transacetylase and beta-ketoacyl synthase activity, 4 mol inhibitor per mol enzyme complex, mechanism, dithiothreitol protects); Columba sp. [Katiyar 1982]
- sodium dodecylsulfate (causes conformational changes at higher concentrations); Gallus gallus [Shi 1998]
- taxifolin; Anas platyrhynchos [Li 2004]
- tetrahydrolipstatin (i.e. orlistat); Homo sapiens [Lupu 2006]
- trans-4-carboxy-5-octyl-3-methylenebutyrolactone; Homo sapiens [Lupu 2006]
- triclosan; Homo sapiens [Lupu 2006]
- triclosan (0.05 mM, 70% reduction of enzyme activity, dramatic reduction of visible lipid droplet accumulation, reduction of enzyme mRNA); Mus musculus [Schmid 2005]
- triclosan (inititation of mammary carcinogenesis is reduced in animals fed with triclosan, triclosan also inhibits enzyme activity in tumor cell homogenates); Rattus norvegicus [Lu 2005]
- Urea (non-competitive inhibitor for NADPH, competitive inhibitor for acetyl-CoA and malonyl-CoA, complete inactivation occurs at lower concentration than obvious conformational changes, aggregation occurs at 3-4 M); Gallus gallus [Wu 2001]
- Urea enzyme forms inactive aggregates in the presence of urea, cyclodextrins prevent aggregation; Gallus gallus [Park 2002]
- Zn2+ (80% loss of activity at 0.008 mM, interacts with SH groups, substrates of the reaction protect, malonyl-CoA being the most effective, addition of dithiothreitol leads to a recovery of 70% enzyme activity; below 0.004 mM, rapid and irreversible inactivation, above 0.004 mM, cross-linking of enzyme involving phosphopantheine SH group. All three substrates, acetyl-CoA, malonyl-CoA, NADPH, protect. Renaturation by dithiothreitol); Gallus gallus [Wang 2003a]

Ki:
- 0.0012 mM for luteolin (pH 7.0, 37°C, substrate acetyl-CoA); Anas platyrhynchos [Li 2004]
- 0.00183 mM for quercetin (substrate NADPH, pH 7.0, 37°C); Gallus gallus [Li 2003]
- 0.00205 mM for morin (pH 7.0, 37°C, substrate NADPH); Anas platyrhynchos [Li 2004]
- 0.00246 mM for morin (pH 7.0, 37°C, substrate malonyl-CoA); Anas platyrhynchos [Li 2004]
- 0.00301 mM for quercetin (substrate acetyl-CoA, pH 7.0, 37°C); Gallus gallus [Li 2003]
- 0.00357 mM for morin (pH 7.0, 37°C, substrate acetyl-CoA); Anas platyrhynchos [Li 2004]
- 0.00415 mM for luteolin (pH 7.0, 37°C, substrate NADPH); Anas platyrhynchos [Li 2004]
- 0.0098 mM for luteolin (pH 7.0, 37°C, substrate malonyl-CoA); Anas platyrhynchos [Li 2004]
- 0.02 mM for CoA; Rattus norvegicus [Podack 1974]
- 0.02053 mM for taxifolin (pH 7.0, 37°C, substrate acetyl-CoA); Anas platyrhynchos [Li 2004]
- 0.03796 mM for taxifolin (pH 7.0, 37°C, substrate NADPH); Anas platyrhynchos [Li 2004]
- 0.055-0.059 mM for 5-chloropyrazinamide (37°C, pH 7.4); Mycobacterium tuberculosis [Ngo 2007]
- 0.094 mM for taxifolin (pH 7.0, 37°C, substrate malonyl-CoA); Anas platyrhynchos [Li 2004]
- 0.14 mM for sodium dodecylsulfate; Gallus gallus [Shi 1998]
- 1.04 mM for Malonyl pantetheine; Rattus norvegicus [Podack 1974]
- 2.6 mM for Pyrazinamide (37°C, pH 7.4); Mycobacterium tuberculosis [Ngo 2007]
- 210 mM for Urea (substrate NADPH); Gallus gallus [Wu 2001]
- 570 mM for Urea (substrate malonyl-CoA); Gallus gallus [Wu 2001]
- 580 mM for Urea (substrate acetyl-CoA); Gallus gallus [Wu 2001]

IC50:
- 0.0016 mM for 1,2,3,4,6-penta-O-galloyl-beta-D-glucose (37°C, pH not specified in the publication); Homo sapiens [Zhao 2014]
- 0.00615 mM for avicularin (IC50: 0.00615 mM); Anas platyrhynchos [Wang 2006]
- 0.0085 mM for resveratrol (IC50: 0.0085 mM); Anas platyrhynchos [Li 2005]
- 0.0088 mM for iso-liquiritigenin (IC50: 0.0088 mM); Anas platyrhynchos [Li 2005]
- 0.009 mM for ginkgolic acid C17:2 (pH 7.0, 37°C); Gallus gallus [Oh 2013]
- 0.01 mM for ginkgolic acid C17:1 (pH 7.0, 37°C); Gallus gallus [Oh 2013]
- 0.0127 mM for 2-[(Z)-[2-[4-(3-nitrophenyl)-1,3-thiazol-2-yl]hydrazinylidene]methyl]pyridine (pH not specified in the publication, temperature not specified in the publication); Homo sapiens [Zeng 2011]
- 0.013 mM for 3-chloro-4-hydroxybenzoyl-[aryl-carrier protein] (IC50: 0.013 mM); Gallus gallus [Na 2006]
- 0.013 mM for cerulenin (pH 7.0, 37°C); Gallus gallus [Oh 2013]
- 0.017 mM for ginkgolic acid C15:1 (pH 7.0, 37°C); Gallus gallus [Oh 2013]
- 0.0176 mM for apigenin (IC50: 0.0176 mM); Anas platyrhynchos [Li 2005]
- 0.0231 mM for 2-(3-butanoyl-2,4,6-trihydroxy-5-methylbenzyl)-3,5-dihydroxy-4,4-dimethyl-6-propanoylcyclohexa-2,5-dien-1-one (IC50: 0.0231 mM); Gallus gallus [Na 2006]
- 0.0254 mM for 1,1'-[methanediylbis(2,4,6-trihydroxy-5-methylbenzene-3,1-diyl)]dibutan-1-one (IC50: 0.0254 mM); Gallus gallus [Na 2006]
- 0.0287 mM for 2-acetyl-6-(3-butanoyl-2,4,6-trihydroxy-5-methylbenzyl)-3,5-dihydroxy-4,4-dimethylcyclohexa-2,5-dien-1-one (IC50: 0.0287 mM); Gallus gallus [Na 2006]
- 0.0295 mM for 4',6,7-trihydroxylisoflavone (IC50: 0.0295 mM); Anas platyrhynchos [Li 2005]
- 0.0297 mM for 2-acetyl-6-(3-butanoyl-2,4,6-trihydroxybenzyl)-3,5-dihydroxy-4,4-dimethylcyclohexa-2,5-dien-1-one (IC50: 0.0297 mM); Gallus gallus [Na 2006]
- 0.031 mM for 2-acetyl-6-{3-butanoyl-5-[(2,4-dihydroxy-3,3-dimethyl-6-oxo-5-propanoylcyclohexa-1,4-dien-1-yl)methyl]-2,4,6-trihydroxybenzyl}-3,5-dihydroxy-4,4-dimethylcyclohexa-2,5-dien-1-one (IC50: 0.031 mM); Gallus gallus [Na 2006]
- 0.0326 mM for 2-butanoyl-6-(3-butanoyl-2,6-dihydroxy-4-methoxy-5-methylbenzyl)-3,5-dihydroxy-4,4-dimethylcyclohexa-2,5-dien-1-one (IC50: 0.0326 mM); Gallus gallus [Na 2006]
- 0.0456 mM for quercitrin (IC50: 0.0456 mM); Anas platyrhynchos [Wang 2006]
- 0.0491 mM for 1-(2,6-dihydroxy-4-methoxy-3-methylphenyl)butan-1-one (IC50: 0.0491 mM); Gallus gallus [Na 2006]
- 0.0561 mM for 2-butanoyl-6-[(2,4-dihydroxy-3,3-dimethyl-6-oxo-5-propanoylcyclohexa-1,4-dien-1-yl)methyl]-3,5-dihydroxy-4,4-dimethylcyclohexa-2,5-dien-1-one (IC50: 0.0561 mM); Gallus gallus [Na 2006]
- 0.0602 mM for 2,2'-methanediylbis(3,5-dihydroxy-4,4-dimethyl-6-propanoylcyclohexa-2,5-dien-1-one) (IC50: 0.0602 mM); Gallus gallus [Na 2006]
- 0.062 mM for luteolin (pH 7.0, 37°C); Gallus gallus [Oh 2013]
- 0.0625 mM for 3-((1H-imidazo)-4-yl)-2-oxopropanoate (IC50: 0.0625 mM); Gallus gallus [Na 2006]
- 0.0717 mM for 2-acetyl-6-[(2,4-dihydroxy-3,3-dimethyl-6-oxo-5-propanoylcyclohexa-1,4-dien-1-yl)methyl]-3,5-dihydroxy-4,4-dimethylcyclohexa-2,5-dien-1-one (IC50: 0.0717 mM); Gallus gallus [Na 2006]
- 0.0732 mM for daidzein (IC50: 0.0732 mM); Anas platyrhynchos [Li 2005]
- 0.0746 mM for hyperoside (IC50: 0.0746 mM); Anas platyrhynchos [Wang 2006]
- 0.093 mM for nordihydroguaiaretic acid (inhibits competitively with respect to acetyl-CoA, noncompetitively with respect to malonyl-CoA, and in a mixed manner with respect toNADPH.IC50 = 0.093 mM); Anas platyrhynchos [Li 2005]
- 0.108 mM for isoquercitrin (IC50: 0.108 mM); Anas platyrhynchos [Wang 2006]
- 0.151 mM for 5-chloropyrazinamide (IC50: 0.151 mM); Mycobacterium tuberculosis [Ngo 2007]
- 8.9 mM for Pyrazinamide (IC50: 8.9 mM); Mycobacterium tuberculosis [Ngo 2007]
- for grape skin extract (IC50 value is 4.61 microg/ml, pH 7.0, 37°C); Gallus gallus [Liang 2013]
- for procyanidin (IC50 value is 0.087 microg/ml, 37°C, pH not specified in the publication); Homo sapiens [Wang 2014]
- for resveratrol (IC50 value is 11.1 microg/ml, pH 7.0, 37°C); Gallus gallus [Liang 2013]

References:
[Puri 1982] Puri, R.N.; Porter, J.W. Isolation and partial purification of elastase-released peptide domains that contain the partial activities of pigeon liver fatty acid synthetase (1982), Biochem. Biophys. Res. Commun., 107, 1212-1218.
[Stoops 1979] Stoops, J.K.; Ross, P.; Arslanian, M.J.; Aune, K.C.; Wakil, S.J. Physicochemical studies of the rat liver and adipose fatty acid synthetases (1979), J. Biol. Chem., 254, 7418-7426.
[McCarthy 1983] McCarthy, A.D.; Hardie, D.G. The multifunctional polypeptide chains of rabbit-mammary fatty-acid synthase. Stoichiometry of active sites and active-site mapping using limited proteolysis (1983), Eur. J. Biochem., 130, 185-193.
[Katiyar 1982] Katiyar, S.S.; Pan, D.; Porter, J.W. Role of cysteine and 4-phosphopantetheine in the inactivation of pigeon liver fatty acid synthetase by S-(4-bromo-2,3-dioxobutyl)-coenzyme A (1982), Biochem. Biophys. Res. Commun., 104, 517-522.
[Katiyar 1983] Katiyar, S.S.; Pan, D.; Porter, J.W. Inactivation of 3-oxoacyl synthetase activity of pigeon liver fatty acid synthetase by S-(4-bromo-2,3-dioxobutyl)-coenzyme A (1983), Eur. J. Biochem., 130, 177-184.
[Wakil 1983] Wakil, S.J.; Stoops, J.K.; Joshi, V.C. Fatty acid synthesis and its regulation (1983), Annu. Rev. Biochem., 52, 537-579.
[Muesing 1975] Muesing, R.A.; Porter, J.W. Fatty acid synthase from pigeon liver (1975), Methods Enzymol., 35, 45-49.
[Podack 1974] Podack, E.R.; Saathoff, G.; Seubert, W. On the mechanism and control of the malonyl-CoA-dependent chain elongation of fatty acids. The malonyl-transfer reaction (1974), Eur. J. Biochem., 50, 237-243.
[Stoops 1981] Stoops, J.K.; Wakil, S.J. Animal fatty acid synthetase. A novel arrangement of the beta-ketoacyl synthetase sites comprising domains of the two subunits (1981), J. Biol. Chem., 256, 5128-5133.
[Wong 1983] Wong, H.; Mattick, J.S.; Wakil, S.J. The architecture of the animal fatty acid synthetase. III. Isolation and characterization of beta-ketoacyl reductase (1983), J. Biol. Chem., 258, 15305-15311.
[Tsukamoto 1983] Tsukamoto, Y.; Wong, H.; Mattick, J.S.; Wakil, S.J. The architecture of the animal fatty acid synthetase complex. IV. Mapping of active centers and model for the mechanism of action (1983), J. Biol. Chem., 258, 15312-15322.
[Jayakumar 1995] Jayakumar, A.; Tai, M.H.; Huang, W.Y.; Al-Feel, W.; Hsu, M.; Abu-Elheiga, L.; Chirala, S.S.; Wakil, S.J. Human fatty acid synthase: properties and molecular cloning (1995), Proc. Natl. Acad. Sci. USA, 92, 8695-8699.
[Park 2002] Park, Y.D.; Wu, B.N.; Tian, W.X.; Zhou, H.M. Effects of osmolytes on unfolding of chicken liver fatty acid synthase (2002), Biochemistry (Moscow), 67, 914-917.
[Shi 1998] Shi, Y.; Luo, W.; Tian, W.X.; Zhang, T.; Zhou, H.M. Inactivation and conformational changes of fatty acid synthase from chicken liver during unfolding by sodium dodecyl sulfate (1998), Int. J. Biochem. Cell Biol., 30, 1319-1330.
[Wang 2003a] Wang, F.; Wang, X.; Liu, Y.; Tian, W.X.; Zhou, H.M. Inhibitive effect of zinc ion on fatty acid synthase from chicken liver (2003), Int. J. Biochem. Cell Biol., 35, 391-400.
[Wu 2001] Wu, B.N.; Park, Y.D.; Tian, W.X.; Zhou, H.M. Unfolding and inactivation of fatty acid synthase from chicken liver during urea denaturation (2001), Biochim. Biophys. Acta, 1549, 112-121.
[Schmid 2005] Schmid, B.; Rippmann, J.F.; Tadayyon, M.; Hamilton, B.S. Inhibition of fatty acid synthase prevents preadipocyte differentiation (2005), Biochem. Biophys. Res. Commun., 328, 1073-1082.
[Rendina 2005] Rendina, A.R.; Cheng, D. Characterization of the inactivation of rat fatty acid synthase by C75: inhibition of partial reactions and protection by substrates (2005), Biochem. J., 388, 895-903.
[Wang 2003b] Wang, X.; Song, K.S.; Guo, Q.X.; Tian, W.X. The galloyl moiety of green tea catechins is the critical structural feature to inhibit fatty-acid synthase (2003), Biochem. Pharmacol., 66, 2039-2047.
[Zhang 2005] Zhang, R.; Xiao, W.; Wang, X.; Wu, X.; Tian, W. Novel inhibitors of fatty acid synthase from green tea with high activity and new reacting site (2005), Biotechnol. Appl. Biochem., 43, 1-7.
[Lu 2005] Lu, S.; Archer, M.C. Fatty acid synthase is a potential molecular target for the chemoprevention of breast cancer (2005), Carcinogenesis, 26, 153-157.
[Rohrbach 2005] Rohrbach, K.W.; Han, S.; Gan, J.; O'Tanyi, E.J.; Zhang, H.; Chi, C.L.; Taub, R.; Largent, B.L.; Cheng, D. Disconnection between the early onset anorectic effects by C75 and hypothalamic fatty acid synthase inhibition in rodents (2005), Eur. J. Pharmacol., 511, 31-41.
[Li 2004] Li, B.H.; Tian, W.X. Inhibitory effects of flavonoids on animal fatty acid synthase (2004), J. Biochem., 135, 85-91.
[Li 2003] Li, B.H.; Tian, W.X. Presence of fatty acid synthase inhibitors in the rhizome of Alpinia officinarum hance (2003), J. Enzyme Inhib. Med. Chem., 18, 349-356.
[Agostini 2004] Agostini, M.; Silva, S.D.; Zecchin, K.G.; Coletta, R.D.; Jorge, J.; Loda, M.; Graner, E. Fatty acid synthase is required for the proliferation of human oral squamous carcinoma cells (2004), Oral Oncol., 40, 728-735.
[Carlisle-Moore 2005] Carlisle-Moore, L.; Gordon, C.R.; Machutta, C.A.; Miller, W.T.; Tonge, P.J. Substrate recognition by the human fatty-acid synthase (2005), J. Biol. Chem., 280, 42612-42618.
[Ngo 2007] Ngo, S.C.; Zimhony, O.; Chung, W.J.; Sayahi, H.; Jacobs, W.R.; Welch, J.T. Inhibition of isolated Mycobacterium tuberculosis fatty acid synthase I by pyrazinamide analogs (2007), Antimicrob. Agents Chemother., 51, 2430-2435.
[Na 2006] Na, M.; Jang, J.; Min, B.S.; Lee, S.J.; Lee, M.S.; Kim, B.Y.; Oh, W.K.; Ahn, J.S. Fatty acid synthase inhibitory activity of acylphloroglucinols isolated from Dryopteris crassirhizoma (2006), Bioorg. Med. Chem. Lett., 16, 4738-4742.
[Lupu 2006] Lupu, R.; Menendez, J.A. Pharmacological inhibitors of fatty acid synthase (FASN)-catalyzed endogenous fatty acid biogenesis: a new family of anti-cancer agents? (2006), Curr. Pharm. Biotechnol., 7, 483-494.
[Li 2005] Li, B.H.; Ma, X.F.; Wang, Y.; Tian, W.X. Structure-activity relationship of polyphenols that inhibit fatty acid synthase (2005), J. Biochem., 138, 679-685.
[Du 2005] Du, Y.T.; Wang, X.; Wu, X.D.; Tian, W.X. Keemun black tea extract contains potent fatty acid synthase inhibitors and reduces food intake and body weight of rats via oral administration (2005), J. Enzyme Inhib. Med. Chem., 20, 349-356.
[Wang 2006] Wang, Y.; Zhang, S.Y.; Ma, X.F.; Tian, W.X. Potent inhibition of fatty acid synthase by parasitic loranthus [Taxillus chinensis (dc.) danser] and its constituent avicularin (2006), J. Enzyme Inhib. Med. Chem., 21, 87-93.
[Schmidt 2007] Schmidt, L.J.; Ballman, K.V.; Tindall, D.J. Inhibition of fatty acid synthase activity in prostate cancer cells by dutasteride (2007), Prostate, 67, 1111-1120.
[Grunt 2009] Grunt, T.W.; Wagner, R.; Grusch, M.; Berger, W.; Singer, C.F.; Marian, B.; Zielinski, C.C.; Lupu, R. Interaction between fatty acid synthase- and ErbB-systems in ovarian cancer cells (2009), Biochem. Biophys. Res. Commun., 385, 454-459.
[Lu 2010] Lu, S.; Archer, M.C. Sp1 coordinately regulates de novo lipogenesis and proliferation in cancer cells (2010), Int. J. Cancer, 126, 416-425.
[Duckett 2009] Duckett, S.K.; Pratt, S.L.; Pavan, E. Corn oil or corn grain supplementation to steers grazing endophyte-free tall fescue. II. Effects on subcutaneous fatty acid content and lipogenic gene expression (2009), J. Anim. Sci., 87, 1120-1128.
[Gurvitz 2009b] Gurvitz, A. Caenorhabditis elegans F09E10.3 encodes a putative 3-oxoacyl-thioester reductase of mitochondrial type 2 fatty acid synthase FASII that is functional in yeast (2009), J. Biomed. Biotechnol., 2009, 235868.
[Lau 2010] Lau, D.S.; Archer, M.C. The 10t,12c isomer of conjugated linoleic acid inhibits fatty acid synthase expression and enzyme activity in human breast, colon, and prostate cancer cells (2010), Nutr. Cancer, 62, 116-121.
[Nguyen 2009] Nguyen, L.N.; Trofa, D.; Nosanchuk, J.D. Fatty acid synthase impacts the pathobiology of Candida parapsilosis in vitro and during mammalian infection (2009), PLoS ONE, 4, e8421.
[Zeng 2011] Zeng, X.F.; Li, W.W.; Fan, H.J.; Wang, X.Y.; Ji, P.; Wang, Z.R.; Ma, S.; Li, L.L.; Ma, X.F.; Yang, S.Y. Discovery of novel fatty acid synthase (FAS) inhibitors based on the structure of ketoaceyl synthase (KS) domain (2011), Bioorg. Med. Chem. Lett., 21, 4742-4744.
[Oh 2013] Oh, J.; Hwang, I.H.; Hong, C.E.; Lyu, S.Y.; Na, M. Inhibition of fatty acid synthase by ginkgolic acids from the leaves of Ginkgo biloba and their cytotoxic activity (2013), J. Enzyme Inhib. Med. Chem., 28, 565-568.
[Yu 2011] Yu, X.; Liu, T.; Zhu, F.; Khosla, C. In vitro reconstitution and steady-state analysis of the fatty acid synthase from Escherichia coli (2011), Proc. Natl. Acad. Sci. USA, 108, 18643-18648.
[Zhao 2014] Zhao, W.; Wang, Y.; Hao, W.; Zhao, M.; Peng, S. In vitro inhibition of fatty acid synthase by 1,2,3,4,6-penta-O-galloyl-beta-D-glucose plays a vital role in anti-tumour activity (2014), Biochem. Biophys. Res. Commun., 445, 346-351.
[Liang 2013] Liang, Y.; Tian, W.; Ma, X. Inhibitory effects of grape skin extract and resveratrol on fatty acid synthase (2013), BMC Complement. Altern. Med., 13, 361.
[Wang 2014] Wang, Y.; Nie, F.; Ouyang, J.; Wang, X.; Ma, X. Inhibitory effects of sea buckthorn procyanidins on fatty acid synthase and MDA-MB-231 cells (2014), Tumour Biol., 35, 9563-9569.
[Crous-Maso 2018] Crous-Maso, J.; Palomeras, S.; Relat, J.; Camo, C.; Martinez-Garza, U.; Planas, M.; Feliu, L.; Puig, T. (-)-Epigallocatechin 3-gallate synthetic analogues inhibit fatty acid synthase and show anticancer activity in triple negative breast cancer (2018), Molecules, 23, 1160 .